Pathway: IMP biosynthesis via de novo pathway
Organism: Streptococcus pyogenes serotype M18 (strain MGAS8232)

Class: Purine metabolism

Sub-pathway: 5-amino-1-(5-phospho-D-ribosyl)imidazole from N(2)-formyl-N(1)-(5-phospho-D-ribosyl)glycinamide
Step 2 of 2: Phosphoribosylformylglycinamidine cyclo-ligase, gene purM (spyM18_0028), UniProt Q8P312, EC 6.3.3.1
  2-formamido-N(1)-(5-O-phospho-beta-D-ribosyl)acetamidine + ATP = 5-amino-1-(5-phospho-beta-D-ribosyl)imidazole + ADP + phosphate + H(+) [RHEA:23032]
  Location: Cytoplasm
  Evidence for the pathway: by sequence model

Sub-pathway: 5-amino-1-(5-phospho-D-ribosyl)imidazole-4-carboxamide from 5-amino-1-(5-phospho-D-ribosyl)imidazole-4-carboxylate
Step 1 of 2: Phosphoribosylaminoimidazole-succinocarboxamide synthase, gene purC (spyM18_0025), UniProt Q8P315, EC 6.3.2.6
  5-amino-1-(5-phospho-D-ribosyl)imidazole-4-carboxylate + L-aspartate + ATP = (2S)-2-[5-amino-1-(5-phospho-beta-D-ribosyl)imidazole-4-carboxamido]succinate + ADP + phosphate + 2 H(+) [RHEA:22628]
  Evidence for the pathway: by sequence model

Sub-pathway: 5-formamido-1-(5-phospho-D-ribosyl)imidazole-4-carboxamide from 5-amino-1-(5-phospho-D-ribosyl)imidazole-4-carboxamide (10-formyl THF route)
Step 1 of 1: Bifunctional purine biosynthesis protein PurH, gene purH (spyM18_0030), UniProt Q8P310, EC 2.1.2.3, 3.5.4.10
  (6R)-10-formyltetrahydrofolate + 5-amino-1-(5-phospho-beta-D-ribosyl)imidazole-4-carboxamide = 5-formamido-1-(5-phospho-D-ribosyl)imidazole-4-carboxamide + (6S)-5,6,7,8-tetrahydrofolate [RHEA:22192]
  IMP + H2O = 5-formamido-1-(5-phospho-D-ribosyl)imidazole-4-carboxamide [RHEA:18445]
  Evidence for the pathway: by sequence model

Sub-pathway: IMP from 5-formamido-1-(5-phospho-D-ribosyl)imidazole-4-carboxamide
Step 1 of 1: Bifunctional purine biosynthesis protein PurH, gene purH (spyM18_0030), UniProt Q8P310, EC 2.1.2.3, 3.5.4.10
  (6R)-10-formyltetrahydrofolate + 5-amino-1-(5-phospho-beta-D-ribosyl)imidazole-4-carboxamide = 5-formamido-1-(5-phospho-D-ribosyl)imidazole-4-carboxamide + (6S)-5,6,7,8-tetrahydrofolate [RHEA:22192]
  IMP + H2O = 5-formamido-1-(5-phospho-D-ribosyl)imidazole-4-carboxamide [RHEA:18445]
  Evidence for the pathway: by sequence model

Sub-pathway: N(1)-(5-phospho-D-ribosyl)glycinamide from 5-phospho-alpha-D-ribose 1-diphosphate
Step 2 of 2: Phosphoribosylamine--glycine ligase, gene purD (spyM18_0032), UniProt Q8P308, EC 6.3.4.13
  5-phospho-beta-D-ribosylamine + glycine + ATP = N(1)-(5-phospho-beta-D-ribosyl)glycinamide + ADP + phosphate + H(+) [RHEA:17453]
  Cofactors: Mg(2+), Mn(2+)
  Evidence for the pathway: by sequence model
